periplasmic disulfide bond reduction

Organism: Escherichia coli K-12 MG1655
Source: EcoCyc 27.1

Reactions in order:
1. a [DsbD protein] carrying a disulfide bond [membrane] + a reduced thioredoxin 1 [in] => a [DsbD protein] with reduced L-cysteine residues [membrane] + an oxidized thioredoxin 1 [in] (EC 1.8.4.16; RXN0-7311; location: inner membrane (sensu Gram-negative Bacteria))
   enzyme: thiol-disulfide exchange, encoded by dsbD (b4136); evidence: experimental, PMID 12004064
   follows step 2
2. a [DsbD protein] with reduced L-cysteine residues [membrane] + a protein disulfide [out] => a [DsbD protein] carrying a disulfide bond [membrane] + a protein dithiol [out] (EC 1.8.4.16; RXN-20057; location: inner membrane (sensu Gram-negative Bacteria))
   enzyme: thiol-disulfide exchange, encoded by dsbD (b4136); evidence: experimental, PMID 12004064

Genes (2): dsbD, trxA

Identifier: PWY0-1600
Pathway class: Protein Modification
Linked pathways: a protein with reduced sulfide groups -> periplasmic disulfide bond formation
Evidence: experimental
References: PMID 30761987, 32487747, 36304570, 16786221

Summary:
This pathway depicts the DsbD-mediated provision of reducing power to the periplasm in E. coli K-12. DsbD is an inner membrane protein which acts as a 'redox interaction hub' (reviewed by [PMID 16786221]). DsbD maintains the periplasmic disulfide oxidoreductases DsbC and DsbG and the cytochrome c maturation protein CcmG in their catalytically active reduced form. DsbD mediates electron transfer from cytoplasmic thioredoxin to its periplasmic target proteins via inter and intra-molecular disulfide exchange reactions (for more detail please see the text summaries associated with DsbD and its target proteins).
